# MON1-CCZ1 guanyl-nucleotide exchange factor complex, MON1B variant
Type: complex
Organism: Homo sapiens
Identifier: SIGNOR-C633
Members: MON1B, CCZ1, RMC1

Targets:
- MON1-CCZ1 guanyl-nucleotide exchange factor complex, MON1B variant (complex) up-regulates the activity of RAB7A as a guanine nucleotide exchange factor. PMID 33144569